Reaction: diphosphate (MNXM11) + (13R)-edaxadiene (MNXM6498) = tuberculosinyl diphosphate (MNXM1687) + H2O (WATER)
Mass and charge balanced.
Compounds:
- diphosphate (MNXM11; chebi:33019), HO7P2, charge -3, SMILES [H]OP(=O)([O-])OP(=O)([O-])[O-]
- (13R)-edaxadiene (MNXM6498; chebi:63178), C20H34O, charge 0, SMILES C=C[C@](C)(O)CC[C@@]1(C)[C@@H]2CCCC(C)(C)C2=CC[C@@H]1C
- tuberculosinyl diphosphate (MNXM1687; chebi:58822), C20H33O7P2, charge -3, SMILES C/C(=C\COP(=O)([O-])OP(=O)([O-])[O-])CC[C@@]1(C)[C@@H]2CCCC(C)(C)C2=CC[C@@H]1C
- H2O (WATER; mnx:WATER), H2O, charge 0, SMILES [H]O[H]

The same reaction in each source database:
- MetaCyc: tuberculosinyl diphosphate + H2O => (13R)-isotuberculosinol + diphosphate
- Rhea: tuberculosinyl diphosphate + H2O = (13R)-edaxadiene + diphosphate
- ModelSEED: H2O + Halima-5(6),13-dien-15-yl diphosphate = PPi + H+ + (13R)-edaxadiene

Names: adenosine tuberculosinyltransferase
EC numbers: 2.5.1.153 (adenosine tuberculosinyltransferase)
Source identifiers: MetaCyc RXN-14039, Rhea 31787, ModelSEED rxn47900
MetaNetX MNXR118494
